MNXR201042: 3'-phosphate/5'-hydroxy nucleic acid ligase

Reaction: a 3'-end 3'-phospho-ribonucleotide-RNA + a 5'-end dephospho-ribonucleoside-RNA + GTP = GMP + diphosphate + a ribonucleotidyl-ribonucleotide-RNA
Not balanced or not checked.
Compounds:
- a 3'-end 3'-phospho-ribonucleotide-RNA (MNXM1090132; rheaG:10463)
- a 5'-end dephospho-ribonucleoside-RNA (MNXM1090787; rheaG:13936)
- GTP (MNXM1103553; chebi:37565), C10H12N5O14P3, charge -4, SMILES NC1=NC2=C(N=CN2[C@@H]2O[C@H](COP(=O)([O-])OP(=O)([O-])OP(=O)([O-])[O-])[C@@H](O)[C@H]2O)C(=O)N1
- GMP (MNXM1101285; chebi:58115), C10H12N5O8P, charge -2, SMILES NC1=NC2=C(N=CN2[C@@H]2O[C@H](COP(=O)([O-])[O-])[C@@H](O)[C@H]2O)C(=O)N1
- diphosphate (MNXM11; chebi:33019), HO7P2, charge -3, SMILES [H]OP(=O)([O-])OP(=O)([O-])[O-]
- a ribonucleotidyl-ribonucleotide-RNA (MNXM1563241; rheaG:17355)
EC numbers: 6.5.1.8 (3'-phosphate/5'-hydroxy nucleic acid ligase)

The same reaction in each source database:
- Rhea 68076: a 3'-end 3'-phospho-ribonucleotide-RNA + a 5'-end dephospho-ribonucleoside-RNA + GTP = a ribonucleotidyl-ribonucleotide-RNA + GMP + diphosphate
